A biotransformation pathway from the enviPath-PFAS-2025 package

Transformation steps:
1. C[NH+](C)CCC[N-]S(=O)(=O)C(C(C(C(C(C(F)(F)F)(F)F)(F)F)(F)F)(F)F)(F)F => C[N+](C)(CCC[N-]S(=O)(=O)C(C(C(C(C(C(F)(F)F)(F)F)(F)F)(F)F)(F)F)(F)F)[O-]
2. C[NH+](C)CCC[N-]S(=O)(=O)C(C(C(C(C(C(F)(F)F)(F)F)(F)F)(F)F)(F)F)(F)F => C[NH2+]CCC[N-]S(=O)(=O)C(C(C(C(C(C(F)(F)F)(F)F)(F)F)(F)F)(F)F)(F)F
3. C[NH+](C)CCC[N-]S(=O)(=O)C(C(C(C(C(C(F)(F)F)(F)F)(F)F)(F)F)(F)F)(F)F => C(C(C(C(F)(F)S(=O)[O-])(F)F)(F)F)(C(C(F)(F)F)(F)F)(F)F
4. C[N+](C)(CCC[N-]S(=O)(=O)C(C(C(C(C(C(F)(F)F)(F)F)(F)F)(F)F)(F)F)(F)F)[O-] => C(C(C(C(F)(F)S(=O)(=O)[O-])(F)F)(F)F)(C(C(F)(F)F)(F)F)(F)F
5. C[NH2+]CCC[N-]S(=O)(=O)C(C(C(C(C(C(F)(F)F)(F)F)(F)F)(F)F)(F)F)(F)F => C(C[NH3+])C[N-]S(=O)(=O)C(C(C(C(C(C(F)(F)F)(F)F)(F)F)(F)F)(F)F)(F)F
6. C(C(C(C(F)(F)S(=O)[O-])(F)F)(F)F)(C(C(F)(F)F)(F)F)(F)F => C(C(C(C(F)(F)S(=O)(=O)[O-])(F)F)(F)F)(C(C(F)(F)F)(F)F)(F)F
7. C(C[NH3+])C[N-]S(=O)(=O)C(C(C(C(C(C(F)(F)F)(F)F)(F)F)(F)F)(F)F)(F)F => C(C[N-]S(=O)(=O)C(C(C(C(C(C(F)(F)F)(F)F)(F)F)(F)F)(F)F)(F)F)C=O
8. C(C[N-]S(=O)(=O)C(C(C(C(C(C(F)(F)F)(F)F)(F)F)(F)F)(F)F)(F)F)C=O => C(C[N-]S(=O)(=O)C(C(C(C(C(C(F)(F)F)(F)F)(F)F)(F)F)(F)F)(F)F)C(=O)O
9. C(C[N-]S(=O)(=O)C(C(C(C(C(C(F)(F)F)(F)F)(F)F)(F)F)(F)F)(F)F)C(=O)O => C(C(C(C(F)(F)S(=O)(=O)[O-])(F)F)(F)F)(C(C(F)(F)F)(F)F)(F)F
10. C(C[N-]S(=O)(=O)C(C(C(C(C(C(F)(F)F)(F)F)(F)F)(F)F)(F)F)(F)F)C(=O)O => C(C(C(C(F)(F)S(=O)(=O)N)(F)F)(F)F)(C(C(F)(F)F)(F)F)(F)F
11. C(C[N-]S(=O)(=O)C(C(C(C(C(C(F)(F)F)(F)F)(F)F)(F)F)(F)F)(F)F)C(=O)O => C(C(=O)O)[N-]S(=O)(=O)C(C(C(C(C(C(F)(F)F)(F)F)(F)F)(F)F)(F)F)(F)F
12. C(C(C(C(F)(F)S(=O)(=O)N)(F)F)(F)F)(C(C(F)(F)F)(F)F)(F)F => C(C(C(C(F)(F)S(=O)(=O)[O-])(F)F)(F)F)(C(C(F)(F)F)(F)F)(F)F
13. C(C(=O)O)[N-]S(=O)(=O)C(C(C(C(C(C(F)(F)F)(F)F)(F)F)(F)F)(F)F)(F)F => C(C(C(C(F)(F)S(=O)(=O)[O-])(F)F)(F)F)(C(C(F)(F)F)(F)F)(F)F

Pathway: AmPr-FHxSA (enviPath, enviPath-PFAS-2025).